CIT (Homo sapiens): relations recorded in Comparative Toxicogenomics Database
Pathway Commons computed the links between genes from records about chemicals. Many just mean that two genes share a chemical or a treatment in the cited papers.

CIT has its expression controlled by NOG [PMID 27188386].
CIT has its state changed by AQP7 [PMID 11972053, 32406909]; AQP9 [PMID 11972053, 19341753, 32406909]; AS3MT [PMID 28537708, 32406909]; CTSL [PMID 23968587, 32406909]; GSTO1 [PMID 16930657, 32406909]; PNP [PMID 12928150, 19248796, 32406909]; SLCO1B1 [PMID 16479312, 32406909].
CIT is affected by 2,3,7,8-tetrachlorodibenzodioxine [PMID 21570461, 22574217]; Aflatoxin B2 alpha [PMID 30157460]; Arsenic [PMID 25304211]; Copper [PMID 20971185]; FR900359 [PMID 37730182]; L-ascorbic acid [PMID 17639512]; N(alpha)-methyl-L-tryptophan [PMID 31054353]; N-Nitrosopyrrolidine [PMID 32234424]; Resveratrol [PMID 18089832, 19167446]; T-2 toxin [PMID 31299295, 34581912]; aflatoxin B1 [PMID 20106945, 30157460]; aldehyde [PMID 25014914]; arsenite(3-) [PMID 32406909]; azathioprine [PMID 22623647]; benzo[a]pyrene [PMID 20064835, 20106945, 21632981, 26001963]; benzo[a]pyrene diol epoxide I [PMID 20382639]; benzo[e]pyrene [PMID 30157460]; bisphenol A [PMID 31601247]; butanal [PMID 26079696]; cadmium atom [PMID 24376830]; calcitriol [PMID 21592394]; cobalt dichloride [PMID 19320972]; copper(II) oxide [PMID 22077320]; coumarin [PMID 35688186]; coumestrol [PMID 19167446].
CIT is affected by cyclosporin A [PMID 21632981, 25562108]; diallyl trisulfide [PMID 34995734]; dicrotophos [PMID 28302478]; dorsomorphin [PMID 27188386]; doxorubicin [PMID 30031762]; folic acid [PMID 24657277]; genistein [PMID 18847459]; geraniol [PMID 27683099]; ivermectin [PMID 32959892]; leflunomide [PMID 28988120]; lucanthone [PMID 21148553]; methapyrilene [PMID 30157460]; methotrexate [PMID 24657277, 24736981]; paracetamol [PMID 22230336, 29067470, 33387578]; pentanal [PMID 26079696]; perfluorooctanoic acid [PMID 36326898]; phenylmercury acetate [PMID 26272509, 27188386]; propanal [PMID 26079696]; quercetin [PMID 17639512]; rotenone [PMID 29955902]; sodium arsenite [PMID 16014739, 29301061]; testosterone [PMID 21592394]; titanium dioxide [PMID 34973136]; troglitazone [PMID 19140230]; valproic acid [PMID 23179753, 26272509, 27188386, 28001369, 29154799].
CIT is affected by xylitol [PMID 32275922].
CIT is in a complex with G3BP1.